Organism: Mus musculus

Receptors in cell-cell communication lists:
Olr1 (Oxidized low-density lipoprotein receptor 1): listed by Baccin 2020, CellTalkDB, ConnectomeDB2025, LIANA mouse consensus, OmniPath ligrecextra, Skelly 2018; inferred from the human pair; stimulation; secreted ligand; curators' verdict: not expressed; PMID 19074514, 21821723
Fcgr1 (High affinity immunoglobulin gamma Fc receptor I): listed by CellTalkDB, ConnectomeDB2025; inferred from the human pair; PMID 17182593, 18412163, 33790888
Cr1l (Complement component receptor 1-like protein): listed by ConnectomeDB2025; inferred from the human pair; PMID 8906746
Fcgr2b: listed by ConnectomeDB2025; inferred from the human pair; PMID 33790888, 27207525
Fcgr4 (Low affinity immunoglobulin gamma Fc region receptor III-A): listed by ConnectomeDB2025; inferred from the human pair; PMID 33790888
Tlr4 (Toll-like receptor 4): listed by CellTalkDB; PMID 20670634

Ligand: Crp
Protein name: C-reactive protein